MIR203A (microRNA 203)
Signalling relations curated in SPIKE. Organism: Homo sapiens.

- Downstream: MIR203A inhibits (-) TP63 [Lena 2008, PMID 18483491] [Yi 2008, PMID 18311128]
- Downstream: MIR203A inhibits (-) ABL1. Luciferase activity assay [Bueno 2008, PMID 18538733] [Colicelli 2010, PMID 20841568]